SPO11 (SPO11 meiotic protein covalently bound to DSB homolog (S. cerevisiae))
Signalling relations curated in SPIKE. Organism: Homo sapiens.

Downstream: SPO11 activates (+) DSB [Baudat 2004, PMID 14997442] [Keeney 1997, PMID 9039264]